RRS1 (Homo sapiens): relations recorded in Comparative Toxicogenomics Database
Pathway Commons computed the links between genes from records about chemicals. Many just mean that two genes share a chemical or a treatment in the cited papers.

RRS1 has its expression controlled by FGF2 [PMID 37664457]; INS [PMID 28628672]; NAT10 [PMID 35877022]; NOG [PMID 27188386].
RRS1 has its state changed by OGA.
RRS1 is affected by (+)-catechin [PMID 24763279]; 17beta-estradiol [PMID 23019147, 31614463, 36828454]; 2,3,7,8-tetrachlorodibenzodioxine [PMID 20106945, 21215274, 21632981, 33387578]; 2-palmitoylglycerol [PMID 37199045]; 3-isobutyl-1-methyl-7H-xanthine [PMID 28628672]; Archazolid B [PMID 25218289]; Bisphenol B [PMID 34186270]; Vitamin E [PMID 19244175]; acrylamide [PMID 32763439]; afimoxifene [PMID 21233418]; antimycin A [PMID 33512557]; atrazine [PMID 22378314]; benzo[a]pyrene diol epoxide I [PMID 20382639]; bis(2-chloroethyl) sulfide [PMID 25102026]; bisphenol A [PMID 28159858, 29275510, 29718440, 34186270, 36828454]; bisphenol F [PMID 28628672]; caffeine [PMID 11793227]; chloropicrin [PMID 26352163]; cisplatin [PMID 27594783]; cobalt dichloride [PMID 19320972, 22202117]; copper(II) sulfate [PMID 19549813]; cyclosporin A [PMID 22147139]; deguelin [PMID 33512557]; dexamethasone [PMID 28628672]; dioxygen [PMID 26516004].
RRS1 is affected by disodium selenite [PMID 18175754]; dorsomorphin [PMID 27188386]; enzyme inhibitor [PMID 23301498]; estrogen [PMID 21233418]; ethyl methanesulfonate [PMID 23649840]; formaldehyde [PMID 20655997]; genistein [PMID 20884965, 23019147]; indometacin [PMID 28628672]; ivermectin [PMID 32959892]; methyl methanesulfonate [PMID 23649840]; methylparaben [PMID 31745603]; paracetamol [PMID 11793227, 21420995, 22230336]; perfluorononanoic acid [PMID 32588087]; progesterone [PMID 18037150]; quercetin [PMID 21632981]; ribonucleotide; silicon dioxide [PMID 25895662]; sulindac sulfide [PMID 12734198]; thioacetamide [PMID 11793227, 34492290]; trichostatin A [PMID 24935251, 26272509, 27188386, 28542535]; urethane [PMID 28818685]; valproic acid [PMID 23179753, 24383497, 25979313, 26272509, 27188386, 29154799]; vorinostat [PMID 22083351]; zearalenone [PMID 36828454]; zinc dichloride [PMID 22202117].